Ligand: Lrpap1
Organism: Rattus norvegicus
Protein name: Alpha-2-macroglobulin receptor-associated protein

Receptors in cell-cell communication lists:
Ifnar1: listed by ConnectomeDB2025; inferred from the human pair; PMID 37743411
Ldlr (Low-density lipoprotein receptor): listed by ConnectomeDB2025; inferred from the human pair; PMID 7822276
Lrp1 (Prolow-density lipoprotein receptor-related protein 1): listed by ConnectomeDB2025; PMID 1374383, 1718973
Lrp2 (Low-density lipoprotein receptor-related protein 2): listed by ConnectomeDB2025; PMID 7512726